5-fluorouridine monophosphate:diphosphate phospho-alpha-D-ribosyl-transferase
KEGG reaction R08231

Equation
5-FU + 5-Phospho-alpha-D-ribose 1-diphosphate <=> 5-Fluorouridine monophosphate + Diphosphate

Compounds
  Diphosphate (C00013, H4P2O7)
  5-Phospho-alpha-D-ribose 1-diphosphate (C00119, C5H13O14P3)
  5-FU (C07649, C4H3FN2O2)
  5-Fluorouridine monophosphate (C16634, C9H12FN2O9P)

Substrate-product pairs
  5-FU / 5-Fluorouridine monophosphate (RC00063)

Pathways
  Drug metabolism - other enzymes (map00983)

Enzymes
  orotate phosphoribosyltransferase (EC 2.4.2.10)

Orthologs
  uridine monophosphate synthetase (UMPS, K13421): human UMPS; Arabidopsis AT3G54470
